Organism: Homo sapiens
Source: miRTarBase
Content: experimentally tested microRNA to target interactions; genes are those of the organism named

Repressed targets with strong evidence (11):
- FOXO1 (forkhead box O1): Luciferase reporter assay, Western blotting, qRT-PCR, ELISA (site AUUAAAGCAUAUGUAUUAUAG); PMID 33296140
- CCND1 (cyclin D1): Luciferase reporter assay, Western blot (site AAUUAUUAUUAUUAUUAUUAUAA); PMID 27191497
- DICER1 (dicer 1, ribonuclease III): Immunoblot, Luciferase reporter assay, qRT-PCR; PMID 21274007
- WIF1 (Wnt inhibitory factor 1): Luciferase reporter assay; PMID 23321667
- SRCIN1 (SRC kinase signaling inhibitor 1): Immunohistochemistry, Luciferase reporter assay, qRT-PCR, Western blot (site AAAAAUAUAUUUACAUAUUAUAU, AAAAAUAUAUUUACACAUAAGAU); PMID 25554419
- WNT5A (Wnt family member 5A): Luciferase reporter assay, Immunofluorescence analysis, qRT-PCR (site GUGGUUUAUUAUUAAUAUUAUAA, GUGGUUUAUUAAUCUGAUCA); PMID 24832599
- ATM (ATM serine/threonine kinase): Immunoblot, Luciferase reporter assay, qRT-PCR; PMID 21274007
- CEBPB (CCAAT enhancer binding protein beta): Luciferase reporter assay (site UUUUUUGUAUUAUA A AA A AU- -  A A); PMID 23468252
- LDHA (lactate dehydrogenase A): Luciferase reporter assay, qRT-PCR, Western blot; PMID 26062441
- GADD45A (growth arrest and DNA damage inducible alpha): Immunoblot, Luciferase reporter assay, qRT-PCR; Immunoblot, Luciferase reporter assay, qRT-PCR, Other, westernblotting, rna-seq; PMID 21274007, 32269736
- MEG3 (maternally expressed 3): Luciferase reporter assay, Western blotting, Microarray, Immunoprecipitaion (IP), ChIP-seq, qRT-PCR, Flow cytometry; PMID 33299646

Weak evidence from CLASH, PMID 23622248 (5):
- HMGB2 (high mobility group box 2)
- HYCC1 (hyccin PI4KA lipid kinase complex subunit 1)
- MTF2 (metal response element binding transcription factor 2)
- SERBP1 (SERPINE1 mRNA binding protein 1)
- USP8 (ubiquitin specific peptidase 8)

Weak evidence from HITS-CLIP, PMID 19536157 (1):
- SOCS6 (suppressor of cytokine signaling 6)

Weak evidence from HITS-CLIP, PMID 21572407 (8):
ADD2, BACH2, CNTNAP5, CXCL5, HHIP, MFAP5, SIK3, SVIP

Weak evidence from HITS-CLIP, PMID 22473208 (101):
- ACSL1 (acyl-CoA synthetase long chain family member 1)
- ACTN4 (actinin alpha 4)
- ACYP1 (acylphosphatase 1)
- AFMID (arylformamidase)
- AGL (amylo-alpha-1,6-glucosidase and 4-alpha-glucanotransferase)
- AHSA2P (activator of HSP90 ATPase homolog 2, pseudogene)
- ANKRD12 (ankyrin repeat domain 12)
- ANKRD13C (ankyrin repeat domain 13C)
- ARID2 (AT-rich interaction domain 2)
- ATP5MG (ATP synthase membrane subunit g)
- ATP6V1G1 (ATPase H+ transporting V1 subunit G1)
- ATXN1 (ataxin 1)
- BHLHE40 (basic helix-loop-helix family member e40)
- BTBD7 (BTB domain containing 7)
- CASP3 (caspase 3)
- CBX4 (chromobox 4)
- CENPQ (centromere protein Q)
- CLIC4 (CLIC family member 4)
- CPEB4 (cytoplasmic polyadenylation element binding protein 4)
- CREB3L2 (cAMP responsive element binding protein 3 like 2)
- CTDSPL2 (CTD small phosphatase like 2)
- DBT (dihydrolipoamide branched chain transacylase E2)
- DPP8 (dipeptidyl peptidase 8)
- DPY19L1 (dpy-19 like C-mannosyltransferase 1)
- EIF2S3 (eukaryotic translation initiation factor 2 subunit gamma)
- EPS15 (epidermal growth factor receptor pathway substrate 15)
- ETNK1 (ethanolamine kinase 1)
- FAM135A (family with sequence similarity 135 member A)
- FMR1 (fragile X messenger ribonucleoprotein 1)
- GABARAPL2 (GABA type A receptor associated protein like 2)
- GK5 (glycerol kinase 5)
- GNPDA2 (glucosamine-6-phosphate deaminase 2)
- HECTD1 (HECT domain E3 ubiquitin protein ligase 1)
- IKZF2 (IKAROS family zinc finger 2)
- JMJD1C (jumonji domain containing 1C)
- KMT2A (lysine methyltransferase 2A)
- LARP1 (La ribonucleoprotein 1, translational regulator)
- LHFPL2 (LHFPL tetraspan subfamily member 2)
- LIN7C (lin-7 cell polarity scaffold C)
- LMLN (leishmanolysin like peptidase)
- LRP8 (LDL receptor related protein 8)
- MCM8 (minichromosome maintenance 8 homologous recombination repair factor)
- MIB1 (MIB E3 ubiquitin protein ligase 1)
- MIER3 (MIER family member 3)
- MIS18A (MIS18 kinetochore protein A)
- NCOA6 (nuclear receptor coactivator 6)
- NF1 (neurofibromin 1)
- NFAT5 (nuclear factor of activated T cells 5)
- NFE2L2 (NFE2 like bZIP transcription factor 2)
- NHLRC3 (NHL repeat containing 3)
- NR3C1 (nuclear receptor subfamily 3 group C member 1)
- NSD1 (nuclear receptor binding SET domain protein 1)
- PBLD (phenazine biosynthesis like protein domain containing)
- PCNX1 (pecanex 1)
- PDE4B (phosphodiesterase 4B)
- PELI1 (pellino E3 ubiquitin protein ligase 1)
- PLAG1 (PLAG1 zinc finger)
- POLR3G (RNA polymerase III subunit G)
- PRDM1 (PR/SET domain 1)
- PTAR1 (protein prenyltransferase alpha subunit repeat containing 1)
- PTBP1 (polypyrimidine tract binding protein 1)
- RAB21 (RAB21, member RAS oncogene family)
- RAB5B (RAB5B, member RAS oncogene family)
- RAI1 (retinoic acid induced 1)
- RALGDS (ral guanine nucleotide dissociation stimulator)
- RANBP6 (RAN binding protein 6)
- RBM26 (RNA binding motif protein 26)
- RBSN (rabenosyn, RAB effector)
- RGS1 (regulator of G protein signaling 1)
- RIMOC1 (RAB7A interacting MON1-CCZ1 complex subunit 1)
- RIPOR2 (RHO family interacting cell polarization regulator 2)
- RPL38 (ribosomal protein L38)
- SCAF4 (SR-related CTD associated factor 4)
- SCOC (short coiled-coil protein)
- SEC24A (SEC24 homolog A, COPII component)
- SELENOI (selenoprotein I)
- SETD5 (SET domain containing 5)
- SKI (SKI proto-oncogene)
- SLC38A1 (solute carrier family 38 member 1)
- SRSF7 (serine and arginine rich splicing factor 7)
- SSX2IP (SSX family member 2 interacting protein)
- ST3GAL5 (ST3 beta-galactoside alpha-2,3-sialyltransferase 5)
- SYNGR2 (synaptogyrin 2)
- TAGAP (T cell activation RhoGTPase activating protein)
- TET3 (tet methylcytosine dioxygenase 3)
- TFEC (transcription factor EC)
- TMEM245 (transmembrane protein 245)
- TNFAIP3 (TNF alpha induced protein 3)
- TNPO1 (transportin 1)
- TNRC6A (trinucleotide repeat containing adaptor 6A)
- TOP1 (DNA topoisomerase I)
- TRAF6 (TNF receptor associated factor 6)
- UBE2G2 (ubiquitin conjugating enzyme E2 G2)
- UBE4A (ubiquitination factor E4A)
- USP31 (ubiquitin specific peptidase 31)
- XTBD1 (XRN2 binding domain containing 1)
- YME1L1 (YME1 like 1 ATPase)
- ZNF217 (zinc finger protein 217)
- ZNF260 (zinc finger protein 260)
- ZNF384 (zinc finger protein 384)
- ZSWIM6 (zinc finger SWIM-type containing 6)

Weak evidence from HITS-CLIP, PMID 23313552 (9):
- EPDR1 (ependymin related 1)
- L1CAM (L1 cell adhesion molecule)
- LAMP3 (lysosome associated membrane protein 3)
- PRKX (protein kinase cAMP-dependent X-linked catalytic subunit)
- RBMXL1 (RBMX like 1)
- SFT2D2 (SFT2 domain containing 2)
- SHOC2 (SHOC2 leucine rich repeat scaffold protein)
- STX16 (syntaxin 16)
- ZNF443 (zinc finger protein 443)

Weak evidence from HITS-CLIP, PMID 23824327 (10):
- ANKFY1 (ankyrin repeat and FYVE domain containing 1)
- APOL6 (apolipoprotein L6)
- ARHGAP6 (Rho GTPase activating protein 6)
- FAT3 (FAT atypical cadherin 3)
- GABRG2 (gamma-aminobutyric acid type A receptor subunit gamma2)
- NR2C2 (nuclear receptor subfamily 2 group C member 2)
- SIM1 (SIM bHLH transcription factor 1)
- SLC25A24 (solute carrier family 25 member 24)
- ZBTB7A (zinc finger and BTB domain containing 7A)
- ZNF99 (zinc finger protein 99)

Weak evidence from HITS-CLIP, PMID 27418678 (4):
- ACSM2A (acyl-CoA synthetase medium chain family member 2A)
- GSKIP (GSK3B interacting protein)
- NRP2 (neuropilin 2)
- NUFIP2 (nuclear FMR1 interacting protein 2)

Weak evidence from Microarray, PMID 19569050 (1):
- EP300 (EP300 lysine acetyltransferase)

Weak evidence from PAR-CLIP, PMID 20371350 (15):
ACVR2B, ADD3, CCDC80, DLC1, FOXC1, GALNT7, KCNC4, LMAN2, MYLIP, PANK3, PTMA, RPL24, TRMT112, YEATS4, YTHDF1

Weak evidence from PAR-CLIP, PMID 21572407 (52):
- ACSM2B (acyl-CoA synthetase medium chain family member 2B)
- ANGPTL3 (angiopoietin like 3)
- BOLA3 (bolA family member 3)
- C8orf33 (chromosome 8 open reading frame 33)
- CA8 (carbonic anhydrase 8 (inactive))
- DDX52 (DExD-box helicase 52)
- DSN1 (DSN1 component of MIS12 kinetochore complex)
- DUSP8 (dual specificity phosphatase 8)
- FAM229B (family with sequence similarity 229 member B)
- FKBP1A (FKBP prolyl isomerase 1A)
- GIMAP4 (GTPase, IMAP family member 4)
- GNL3 (G protein nucleolar 3)
- HSBP1 (heat shock factor binding protein 1)
- HSPA13 (heat shock protein family A (Hsp70) member 13)
- KLRC3 (killer cell lectin like receptor C3)
- KYAT3 (kynurenine aminotransferase 3)
- LAMTOR3 (late endosomal/lysosomal adaptor, MAPK and MTOR activator 3)
- LIN28B (lin-28 RNA binding posttranscriptional regulator B)
- LNPK (lunapark, ER junction formation factor)
- LUZP2 (leucine zipper protein 2)
- MB21D2 (Mab-21 domain containing 2)
- MBNL2 (muscleblind like splicing regulator 2)
- MRPL18 (mitochondrial ribosomal protein L18)
- OCRL (OCRL inositol polyphosphate-5-phosphatase)
- PARP15 (poly(ADP-ribose) polymerase family member 15)
- PDE12 (phosphodiesterase 12)
- PIGW (phosphatidylinositol glycan anchor biosynthesis class W)
- PITX2 (paired like homeodomain 2)
- PMEPA1 (prostate transmembrane protein, androgen induced 1)
- PRDX3 (peroxiredoxin 3)
- RAC1 (Rac family small GTPase 1)
- RAP1B (RAP1B, member of RAS oncogene family)
- RELCH (RAB11 binding and LisH domain, coiled-coil and HEAT repeat containing)
- RORA (RAR related orphan receptor A)
- SDHD (succinate dehydrogenase complex subunit D)
- SEC23B (SEC23 homolog B, COPII component)
- SLC35D4 (solute carrier family 35 member D4)
- SNRPA1 (small nuclear ribonucleoprotein polypeptide A')
- SPC25 (SPC25 component of NDC80 kinetochore complex)
- TACC1 (transforming acidic coiled-coil containing protein 1)
- TTC8 (tetratricopeptide repeat domain 8)
- UBE3A (ubiquitin protein ligase E3A)
- VGLL2 (vestigial like family member 2)
- WWTR1 (WW domain containing transcription regulator 1)
- XKR4 (XK related 4)
- XKR9 (XK related 9)
- YOD1 (YOD1 deubiquitinase)
- ZCCHC2 (zinc finger CCHC-type containing 2)
- ZCCHC9 (zinc finger CCHC-type containing 9)
- ZFP37 (ZFP37 zinc finger protein)
- ZNF383 (zinc finger protein 383)
- ZNF681 (zinc finger protein 681)

Weak evidence from PAR-CLIP, PMID 22012620 (11):
- SLC9A4 (solute carrier family 9 member A4)
- MAPK7 (mitogen-activated protein kinase 7)
- RAB8B (RAB8B, member RAS oncogene family)
- TRUB1 (TruB pseudouridine synthase family member 1)
- CENPK (centromere protein K)
- SHISA9 (shisa family member 9)
- UST (uronyl 2-sulfotransferase)
- ZNF148 (zinc finger protein 148)
- PARD6B (par-6 family cell polarity regulator beta)
- TMTC1 (transmembrane O-mannosyltransferase targeting cadherins 1)
- KLHL15 (kelch like family member 15)

Weak evidence from PAR-CLIP, PMID 22100165 (6):
ABCG2 ACSL4 PLEKHA2 POLR1B STXBP2 TRPS1

Weak evidence from PAR-CLIP, PMID 23446348 (34):
SP1, ZNF566, SESTD1, FZD5, RAB32, MYBPC1, ABHD18, HOXA11, VEGFA, DDX55, PITPNC1, H3C2, GPR158, KLHL9, SLC16A1, SYP, CYP4F11, ABCF1, ZBED3, NNT, EMC7, RC3H1, SLC25A27, NPM3, TNFSF9,
ZDHHC5, TRIM2, PHACTR2, TRIM35, TFDP1, CAMSAP2, GSK3B, ZER1, PRKCD

Weak evidence from PAR-CLIP, PMID 23592263 (10):
- LINC02872 (long independently transcribed non-coding RNA 2872)
- PALS1 (protein associated with LIN7 1, MAGUK p55 family member)
- BTBD3 (BTB domain containing 3)
- NLN (neurolysin)
- STAU1 (staufen double-stranded RNA binding protein 1)
- SESN3 (sestrin 3)
- FXN (frataxin)
- TOR2A (torsin family 2 member A)
- SNRNP27 (small nuclear ribonucleoprotein U4/U6.U5 subunit 27)
- NUS1 (NUS1 dehydrodolichyl diphosphate synthase subunit)

Weak evidence from PAR-CLIP, PMID 24398324 (2):
FZD6, AVPR1A

Weak evidence from PAR-CLIP, PMID 26701625 (2):
MLX, NPLOC4

Weak evidence from PAR-CLIP, PMID 27292025 (2):
TPR, NBPF11

microRNA: hsa-miR-374a-5p
